Pathway: C4 acid pathway
Organism: Hordeum vulgare (Barley)

Class: Photosynthesis

Member: Alanine aminotransferase 2, UniProt P52894, EC 2.6.1.2
  L-alanine + 2-oxoglutarate = pyruvate + L-glutamate [RHEA:19453]
  Cofactors: pyridoxal 5'-phosphate
